IFN signaling through the Jak-STAT pathway
Type I and III IFN-mediated antiviral actions counteracted by SARS-CoV-2 proteins and host inherited factors. Jorge Quarleri, et al. Cytokine Growth Factor Rev. 2021 Feb 9 ;58:55-65. PMC7871890, F2

IFN signaling through the Jak-STAT pathway. Type I (left panel) and type III (right panel) IFNs bind to distinct receptors but activate the same downstream signaling events, and induce almost identical sets of genes mainly through the activation of IFN-stimulated gene factor 3 (ISG3) and STAT1 homodimers.

Candidate Homo sapiens genes, from OCR of the figure and alias matching: IFNK, JAK1, TYK2, STAT1, STAT2, IRF9
Candidate Mus musculus genes, from OCR of the figure and alias matching: Ifna, Ifne, Ifnk, Jak1, Tyk2, Stat1, Stat2, Irf9
